Potential mechanisms of autophagy by CERS1 through PI3K/AKT signaling pathway in hypophysoma
The Potential Role of CERS1 in Autophagy Through PI3K/AKT Signaling Pathway in Hypophysoma. Jingtao Wang, et al. Technol Cancer Res Treat. 2020;19:1533033820977536. PMC7720334, F6

The potential mechanisms of autophagy by CERS1 through PI3K/AKT signaling pathway in hypophysoma. PI3K/AKT signaling pathway could increase CERS1 expression, enhance autophagy and autophagosome progress by rough endoplasmic reticulum, induce apoptosis and prolong the life of mice. LY294002 and MK-2206 2HCL reverse the process through reducing p-PI3 K and p-AKT expression, causing CERS1 to decrease and inhibit the autophagy.

Text mining of the figure suggests these Homo sapiens genes: PIK3CA, PIK3CG, PIK3R3, PIK3R4, PIK3CB, PIK3CD, PIK3R5, PIK3R6, AKT2, AKT3, AKT1, CERS1, C3
